Sugars to Acids via Thioesters: A Computational Study
Sugars to Acids via Thioesters: A Computational Study. Jeremy Kua, et al. Life (Basel). 2025 Aug;15(8). PMC12387730, F5

Pathways for formation of thioesters from C3 aldehydes (Grel in kcal)
